Data on one enzyme class from the literature (BRENDA)
Reaction: D-apionate + NAD+ = 3-oxoisoapionate + NADH + H+
Natural substrates and products in Agrobacterium tumefaciens: D-apionate + NAD+ <=> 3-oxo-D-isoapionate + NADH + H+ [Carter 2018]
Cofactors in Agrobacterium tumefaciens: NAD+ [Carter 2018]; NADH [Carter 2018]
Cloning in Agrobacterium tumefaciens: expressed in Escherichia coli BL21(DE3) cells [Carter 2018]
Purification in Agrobacterium tumefaciens: Ni-NTA resin column chromatography [Carter 2018]
Natural substrates and products in Blautia hydrogenotrophica: D-apionate + NAD+ <=> 3-oxo-D-isoapionate + NADH + H+ [Carter 2018]
Cofactors in Blautia hydrogenotrophica: NAD+ [Carter 2018]; NADH [Carter 2018]
Cloning in Blautia hydrogenotrophica: expressed in Escherichia coli BL21(DE3) cells [Carter 2018]
Purification in Blautia hydrogenotrophica: Ni-NTA resin column chromatography [Carter 2018]
Natural substrates and products in Cupriavidus necator: D-apionate + NAD+ <=> 3-oxo-D-isoapionate + NADH + H+ [Carter 2018]
Cofactors in Cupriavidus necator: NAD+ [Carter 2018]; NADH [Carter 2018]
Cloning in Cupriavidus necator: expressed in Escherichia coli BL21(DE3) cells [Carter 2018]
Purification in Cupriavidus necator: Ni-NTA resin column chromatography [Carter 2018]
Natural substrates and products in Pectobacterium atrosepticum: D-apionate + NAD+ <=> 3-oxo-D-isoapionate + NADH + H+ [Carter 2018]
Cofactors in Pectobacterium atrosepticum: NAD+ [Carter 2018]; NADH [Carter 2018]
Cloning in Pectobacterium atrosepticum: expressed in Escherichia coli BL21(DE3) cells [Carter 2018]
Purification in Pectobacterium atrosepticum: Ni-NTA resin column chromatography [Carter 2018]
Natural substrates and products in Agrobacterium tumefaciens K84: D-apionate + NAD+ <=> 3-oxo-D-isoapionate + NADH + H+ [Carter 2018]
Natural substrates and products in Blautia hydrogenotrophica DSM 10507: D-apionate + NAD+ <=> 3-oxo-D-isoapionate + NADH + H+ [Carter 2018]
Natural substrates and products in Cupriavidus necator ATCC 43291: D-apionate + NAD+ <=> 3-oxo-D-isoapionate + NADH + H+ [Carter 2018]
Natural substrates and products in Pectobacterium atrosepticum SCRI 1043: D-apionate + NAD+ <=> 3-oxo-D-isoapionate + NADH + H+ [Carter 2018]

Enzyme: EC 1.1.1.421: D-apionate oxidoisomerase.
Class: Oxidoreductases > Acting on the CH-OH group of donors > With NAD+ or NADP+ as acceptor
Synonyms: apnO
MetaCyc pathways: D-apionate degradation I (xylose isomerase family decarboxylase); D-apionate degradation II (RLP decarboxylase); D-apionate degradation III (RLP transcarboxylase/hydrolase)
Protein in Agrobacterium tumefaciens: apnO (B9JK75) [Carter 2018]
Protein in Blautia hydrogenotrophica: apnO (C0CMQ7) [Carter 2018]
Protein in Cupriavidus necator: apnO (F8GV06) [Carter 2018]
Protein in Pectobacterium atrosepticum: apnO (Q6D8V3) [Carter 2018]
Protein in Agrobacterium tumefaciens K84: apnO (B9JK75) [Carter 2018]
Protein in Blautia hydrogenotrophica DSM 10507: apnO (C0CMQ7) [Carter 2018]
Protein in Cupriavidus necator ATCC 43291: apnO (F8GV06) [Carter 2018]
Protein in Pectobacterium atrosepticum SCRI 1043: apnO (Q6D8V3) [Carter 2018]

References:
[Carter 2018] Carter, M.; Zhang, X.; Huang, H.; Bouvier, J.; Francisco, B.; Vetting, M.; Al-Obaidi, N.; Bonanno, J.; Ghosh, A.; Zallot, R.; Andersen, H.; Almo, S.; Gerlt, J. Functional assignment of multiple catabolic pathways for D-apiose article (2018), Nat. Chem. Biol., 14, 696-705 .